Pathway figure: Canonical and noncanonical STING signaling
Paper: Emerging Mechanistic Roles of STING Signaling in Kidney Diseases. Chenjian Gu, et al. Am J Pathol. 2026 Mar;196(3). PMC12975386, F1
Text mining of the figure suggests these Homo sapiens genes: IRF3, TBK1, CGAS, MTOR, ATG5, ATG16L1, ORAI1, VDAC2, TRPV2, STIM1, EIF2A
Text mining of the figure suggests these Mus musculus genes: Irf3, Tbk1, Cgas, Mtor, Atg5, Atg16l1, Orai1, Vdac2, Trpv2, Stim1, Eif2a

Caption: Canonical and noncanonical STING signaling. A: Schematic structure of human STING. B: Canonical STING signaling pathway in immune response. Cytosolic dsDNA from various sources, including foreign DNA from virus, retrovirus, bacteria, and self-DNA, can be recognized directly by cGAS that generates cGAMP. CDNs secreted by bacteria can directly and strongly activate STING. After activation, STING undergoes a conformational change and oligomerization before translocating to the Golgi via the ERGIC. In the TGN, STING recruits and activates TBK1, which in turn autophosphorylates itself and phosphorylates IRF3, leading to IRF3 dimerization and nuclear translocation to initiate transcription of IFNs and ISGs. Meanwhile, activated STING recruits IKK, which simultaneously phosphorylates IκB, inducing IκB degradation and NF-κB nuclear translocation-induced gene expression of proinflammatory cytokines. C: STING in autophagy induction. After activation, STING undergoes translocation to the ERGIC and triggers autophagy, a process reliant on ATG5 and WIPI2. The ERGIC functions as a membrane reservoir for the lipidation of LC3. STING can also induce V-ATPase-ATG16L1–mediated noncanonical autophagy. In the presence of Listeria innocua infection, ER-phagy is stimulated in a manner dependent on STING. D: STING in organelle calcium regulation. STIM1 binds to STING, anchoring it within the ER membrane. Upon activation, STING modulates activity of calcium channels, including IP3R and TRPV2. Additionally, STING binds with VDAC2 to hinder VDAC2-mediated mitochondrial calcium transfer. E: STING in the ER and Golgi. ER-localized STING interacts with and activates PERK in the ER. PERK then phosphorylates eIF2α, initiating a selective mRNA translation program to modulate fibrotic response. STING also functions as a proton pump in Golgi and post-Golgi STING vesicles. ATG, autophagy-related protein; ATG16L1, ATG16-like protein 1; CDNs, cyclic dinucleotides; cGAMP, 2′,3′-cyclic GMP-AMP; cGAS, cyclic GMP-AMP synthase; eIF, eukaryotic initiation factor; ER, endoplasmic reticulum; ERGIC, ER-Golgi intermediate compartment; IFN, interferon; IκB, inhibitor of NF-κB; IKK, IκB kinase; IP3R, inositol 1,4,5-trisphosphate receptor; IRF, interferon regulatory factor; ISGs, IFN-stimulated genes; LC3, microtubule-associated protein 1 light chain 3; mTOR, mechanistic target of rapamycin; ORAI, calcium release–activated calcium channel protein; PERK, protein kinase R–like ER kinase; STIM, stromal interaction molecule; STING, stimulator of interferon genes; TBK, tumor necrosis factor receptor–associated factor family member–associated NF-κB activator binding kinase; TGN, trans-Golgi network; TM, transmembrane; TRPV, transient receptor potential cation channel subfamily V member; V-ATPase, vacuolar-type ATPase; VDAC, voltage-dependent anion-selective channel protein; WIPI, WD repeat domain phosphoinositide-interacting protein
